Caption: The proposed pathway and localization of key enzymes for synthesis of pterins and folates in plants. PABA-glc, glucose ester of PABA.
Paper: Enhancement of folates in plants through metabolic engineering. Tahzeeba Hossain, et al. Proc Natl Acad Sci U S A. 2004 Apr 6;101(14):5158-5163. PMC387390, F1
Pathway figure: The proposed pathway and localization of key enzymes for synthesis of pterins and folates in plants
